beta-elemene
Oryctolagus cuniculus, Comparative Toxicogenomics Database, MeSH C445979

Beta-elemene results in increased expression of:
- BAX (PMID 17090378)

Beta-elemene results in increased expression of protein:
- BAX (PMID 17090378)
